Target: SNX30
Organism: Homo sapiens
Identifier: Q5VWJ9
Protein name: Sorting nexin-30

Regulation collected from pathway and interaction resources:
- AR (Androgen receptor) regulates transcription of SNX30 [HTRIdb; PMID 20610535]
- hsa-miR-133a-3p targets the mRNA of SNX30 [miRTarBase; PMID 24715690]
- Binding partners, no direction known: SNX4 [HINT, IntAct; PMID 23085988, 33961781, 35271311]

Intercellular roles and location: intracellular